Causal activity model. Organism: Danio rerio.

1. activity of nr2f1b [genetic interaction: PMID 29358039]
   is causally upstream of step 2 (cranial skeletal system development) [genetic interaction: PMID 29358039]

2. cranial skeletal system development
   results in development of: maxilla [PMID 29358039]

3. activity of nr2f2 [genetic interaction: PMID 29358039]
   is causally upstream of step 4 (cranial skeletal system development) [genetic interaction: PMID 29358039]

4. cranial skeletal system development
   results in development of: maxilla [PMID 29358039]

5. activity of nr2f5 [genetic interaction: PMID 29358039]
   is causally upstream of step 6 (cranial skeletal system development) [genetic interaction: PMID 29358039]

6. cranial skeletal system development
   results in development of: maxilla [PMID 29358039]

Gene products: nr2f1b, nr2f2, nr2f5

Model: ZDB-PUB-180124-2 nr2fs - jaw developmetn